Drug: Norgestrienone (INN)
KEGG drug D07220

[Properties]
- Formula: C20H22O2
- Exact mass: 294.1620
- Mol weight: 294.39

[Efficacy]
- Contraceptive, Progesterone receptor agonist

[Targets]
- NR3C3 (PGR)

[Pathways of the targets]
- Oocyte meiosis (hsa04114)
- Progesterone-mediated oocyte maturation (hsa04914)
- Estrogen signaling pathway (hsa04915)

[Interactions]
- Drug interaction

[Class]
- Hormonal agent
- DG02004  Progesterone
- DG01666  Progesterone receptor agonist

[Classification]
- Anatomical Therapeutic Chemical (ATC) classification > G GENITO URINARY SYSTEM AND SEX HORMONES > G03 SEX HORMONES AND MODULATORS OF THE GENITAL SYSTEM > G03A HORMONAL CONTRACEPTIVES FOR SYSTEMIC USE > G03AC Progestogens > G03AC07 Norgestrienone
- Drug groups > Hormonal agent > DG02004  Progesterone
- Drug groups > Hormonal agent > DG01666  Progesterone receptor agonist
- Target-based classification of drugs > Nuclear receptors > Estrogen like receptors > 3-Ketosteroid receptor > NR3C3 (PGR)

[Comment]
- Progestin
- ATC code: G03AC07

[Cross-references]
- CAS: 848-21-5
- PubChem: 51091558
- LigandBox: D07220
- NIKKAJI: J7.140D
